RMND5A
Type: protein
Organism: Homo sapiens
Identifier: Q9H871
Protein name: E3 ubiquitin-protein transferase RMND5A

Curated causal relations that act on it:
- Ub:E2 (complex: E2 conjugating enzyme, Ubiquitin) up-regulates the activity of RMND5A by ubiquitination.
  Evidence (PMID 34199813; Homo sapiens): The ubiquitination process is mediated sequentially by three classes of enzymes consisting of a Ub-activating enzyme E1, a Ub-conjugating enzyme E2, and a Ub ligase E3. Ub is first activated by E1 in an adenosine 5′-triphosphate (ATP)-dependent manner t